SLC35C1 (Homo sapiens): relations recorded in Comparative Toxicogenomics Database
Pathway Commons computed the links between genes from records about chemicals. Many just mean that two genes share a chemical or a treatment in the cited papers.

SLC35C1 has its expression controlled by INS [PMID 28628672]; TGFB1 [PMID 30165855].
SLC35C1 is affected by 17beta-estradiol [PMID 23019147, 30165855]; 3-isobutyl-1-methyl-7H-xanthine [PMID 28628672]; Lactic Acid [PMID 30851411]; N(alpha)-methyl-L-tryptophan [PMID 31054353]; aflatoxin B1 [PMID 27153756]; benzo[a]pyrene [PMID 27901495]; bisphenol A [PMID 28628672]; bisphenol F [PMID 28628672]; copper(II) sulfate [PMID 19549813]; cosmetic [PMID 33325755]; dexamethasone [PMID 28628672]; doxorubicin [PMID 29803840]; flame retardant [PMID 33325755]; hydralazine [PMID 17183730]; indometacin [PMID 28628672]; paracetamol [PMID 21420995]; perfluorooctanoic acid [PMID 33325755]; phytoestrogen [PMID 33325755]; plasticiser [PMID 33325755]; sunitinib [PMID 31533062]; triclosan [PMID 34523531]; valproic acid [PMID 17183730, 29154799].